One subsystem of iNRG857_1313, a genome-scale metabolic model of Escherichia coli O83:H1 str. NRG 857C: 14 reactions and 14 genes.

reaction | equation | compartment | EC | gene rule | PMID
D-serine dehydrogenase | NADP+ + D-Serine <=> 2-Aminomalonate semialdehyde + H+ + NADPH | cytosol | - | NRG857_07625 | -
L-serine dehydrogenase | NADP+ + L-Serine <=> 2-Aminomalonate semialdehyde + H+ + NADPH | cytosol | 1.1.1.276 | NRG857_07625 | -
Glycerate kinase | ATP + (R)-Glycerate => D-Glycerate 2-phosphate + ADP + H+ | cytosol | 2.7.1.31, 2.7.1.165 | NRG857_15515 | -
N-methyltryptophan oxidase | N-Methyltryptophan + H2O + O2 => Formaldehyde + Hydrogen peroxide + L-Tryptophan | cytosol | 1.5.3.2 | solA [NRG857_05105] | -
Phosphoglycerate dehydrogenase | 3-Phospho-D-glycerate + NAD+ => 3-Phosphohydroxypyruvate + H+ + NADH | cytosol | 1.1.1.95 | NRG857_14295 | -
Phosphoserine transaminase | 3-Phosphohydroxypyruvate + L-Glutamate => 2-Oxoglutarate + O-Phospho-L-serine | cytosol | 2.6.1.52 | NRG857_04130 | -
Phosphoserine phosphatase (L-serine) | H2O + O-Phospho-L-serine => Phosphate + L-Serine | cytosol | 3.1.3.3 | serB [NRG857_22190] | -
Glycine hydroxymethyltransferase, reversible | L-Serine + 5,6,7,8-Tetrahydrofolate <=> Glycine + H2O + 5,10-Methylenetetrahydrofolate | cytosol | 2.1.2.1 | glyA [NRG857_12665] | -
Glycine C-acetyltransferase | Acetyl-CoA + Glycine <=> L-2-Amino-3-oxobutanoate + CoA | cytosol | 2.3.1.29, 2.3.1.37 | NRG857_17995 | -
L-serine deaminase | L-Serine => Ammonium + Pyruvate | cytosol | 4.3.1.15, 4.3.1.19, 4.3.1.17 | NRG857_15475 or NRG857_09070 or NRG857_09070 or tnaA [NRG857_18470] | -
Phospho-L-serine phosphatase (periplasmic) | H2O + O-Phospho-L-serine => Phosphate + L-Serine | periplasm | 3.1.3.3 | aphA [NRG857_20300] | -
D-serine deaminase | D-Serine => Ammonium + Pyruvate | cytosol | 4.3.1.18 | NRG857_11890 | -
Sarcosine oxidase | H2O + O2 + Sarcosine => Formaldehyde + Glycine + Hydrogen peroxide | cytosol | 1.5.3.1 | solA [NRG857_05105] | -
L-threonine dehydrogenase | NAD+ + L-Threonine => L-2-Amino-3-oxobutanoate + H+ + NADH | cytosol | 1.1.1.103 | tdh [NRG857_17990] | -

Genes: NRG857_07625, glyA, NRG857_15515, NRG857_17995, solA, NRG857_14295, NRG857_04130, serB, aphA, NRG857_11890, NRG857_15475, NRG857_09070, tnaA, tdh

Subsystem: Glycine and Serine Metabolism